ZDB-PUB-190125-5 hook2 Drer
GO-CAM causal activity model. Organism: Danio rerio.
Gene products: hook2

Other statements:
- hook2 (located in centrosome) [direct assay: PMID 30674580]